Organism: Clostridium novyi (strain NT)

Member: Formate--tetrahydrofolate ligase, gene fhs (NT01CX_1042), UniProt A0PXN0, EC 6.3.4.3
  (6S)-5,6,7,8-tetrahydrofolate + formate + ATP = (6R)-10-formyltetrahydrofolate + ADP + phosphate [RHEA:20221]
  Evidence for the pathway: by sequence model
Member: Bifunctional protein FolD, gene folD (NT01CX_1979), UniProt A0Q0A0, EC 1.5.1.5, 3.5.4.9
  (6R)-5,10-methylene-5,6,7,8-tetrahydrofolate + NADP(+) = (6R)-5,10-methenyltetrahydrofolate + NADPH [RHEA:22812]
  (6R)-5,10-methenyltetrahydrofolate + H2O = (6R)-10-formyltetrahydrofolate + H(+) [RHEA:23700]
  Function: Catalyzes the oxidation of 5,10-methylenetetrahydrofolate to 5,10-methenyltetrahydrofolate and then the hydrolysis of 5,10-methenyltetrahydrofolate to 10-formyltetrahydrofolate.
  Evidence for the pathway: by sequence model
Member: Serine hydroxymethyltransferase, gene glyA (NT01CX_1853), UniProt A0PZX4, EC 2.1.2.1
  (6R)-5,10-methylene-5,6,7,8-tetrahydrofolate + glycine + H2O = (6S)-5,6,7,8-tetrahydrofolate + L-serine [RHEA:15481]
  Cofactors: pyridoxal 5'-phosphate
  Location: Cytoplasm
  Evidence for the pathway: by sequence model

Pathway: tetrahydrofolate interconversion (one-carbon metabolism) in Clostridium novyi (strain NT).
